UDP-4-deoxy-4-formamido-beta-L-arabinose biosynthesis in Klebsiella pneumoniae subsp. pneumoniae (strain ATCC 700721 / MGH 78578)

Class: Nucleotide-sugar biosynthesis

Sub-pathway: UDP-4-deoxy-4-formamido-beta-L-arabinose from UDP-alpha-D-glucuronate
Step 1 of 3: Bifunctional polymyxin resistance protein ArnA, gene arnA (KPN78578_38080), UniProt A6TF98, EC 2.1.2.13, 1.1.1.305
  UDP-alpha-D-glucuronate + NAD(+) = UDP-beta-L-threo-pentopyranos-4-ulose + CO2 + NADH [RHEA:24702]
  UDP-4-amino-4-deoxy-beta-L-arabinose + (6R)-10-formyltetrahydrofolate = UDP-4-deoxy-4-formamido-beta-L-arabinose + (6S)-5,6,7,8-tetrahydrofolate + H(+) [RHEA:24706]
  Evidence for the pathway: by sequence model
Step 2 of 3: UDP-4-amino-4-deoxy-L-arabinose--oxoglutarate aminotransferase, gene arnB (KPN78578_38100), UniProt A6TFA0, EC 2.6.1.87
  UDP-4-amino-4-deoxy-beta-L-arabinose + 2-oxoglutarate = UDP-beta-L-threo-pentopyranos-4-ulose + L-glutamate [RHEA:24710]
  Cofactors: pyridoxal 5'-phosphate
  Evidence for the pathway: by sequence model
Step 3 of 3: Bifunctional polymyxin resistance protein ArnA, gene arnA (KPN78578_38080), UniProt A6TF98, EC 2.1.2.13, 1.1.1.305
  UDP-alpha-D-glucuronate + NAD(+) = UDP-beta-L-threo-pentopyranos-4-ulose + CO2 + NADH [RHEA:24702]
  UDP-4-amino-4-deoxy-beta-L-arabinose + (6R)-10-formyltetrahydrofolate = UDP-4-deoxy-4-formamido-beta-L-arabinose + (6S)-5,6,7,8-tetrahydrofolate + H(+) [RHEA:24706]
  Evidence for the pathway: by sequence model
